n-methylthioalkylhydroximate (cpd36119) in ModelSEED biochemistry

formula C4H9NORS2, charge 0; SMILES CS*CC/C(S)=N/O

Synonyms: a (Z)-N-hydroxy-omega-(methylsulfanyl)alkimidothioate

MetaCyc n-methylthioalkylhydroximate

Formed in:
- H2O + CPD-19475 <=> L-Serylglycine + n-methylthioalkylhydroximate (rxn41734)
Consumed in:
- UDP-glucose + n-methylthioalkylhydroximate <=> UDP + H+ + Desulfoaliphaticglucosinolates (rxn47851)